Automatic matches of the figure's words to Homo sapiens gene names (unchecked): IL4R, STAT6, STAT3, EGF, EGFR, TLR4

Caption: Multiple mechanisms for regulating TMEM16A expression in inflammation. TMEM16A expression is upregulated in epithelial cells by Th2 cytokine IL-4/IL-13/STAT6 signaling activation in many inflammatory airway diseases, such as asthma, CRSwNP, eosinophilic esophagitis. In acute pancreatitis, the proinflammatory cytokine IL-6 increases TMEM16A expression level in pancreatic acinar cells via the IL-6R/STAT3 signaling pathway. EGF promotes TMEM16A upregulation in airway epithelial cells via the PI3K signaling pathway. LPS induced TMEM16A expression in intestinal epithelial cells via the NF-κB signaling pathway. In addition, TMEM16A expression is regulated by miR-9 in many inflammatory diseases such as CF, IPF, and LPS-induced sepsis.
Paper: The diverse roles of TMEM16A Ca2+-activated Cl− channels in inflammation. Weiliang Bai, et al. J Adv Res. 2021 Nov;33:53-68. PMC8463915, F2
Pathway figure: Diverse roles of TMEM16A Ca2+-activated Cl− channels in inflammation
